Fentanyl
Anura, Comparative Toxicogenomics Database, MeSH D005283

Effects on cell and tissue processes:
- Fentanyl results in decreased chemical synaptic transmission, in Ganglia, Sympathetic (PMID 6122334)
- Nalorphine inhibits the reaction [Fentanyl results in decreased chemical synaptic transmission], in Ganglia, Sympathetic (PMID 6122334)
- Naloxone inhibits the reaction [Fentanyl results in decreased chemical synaptic transmission], in Ganglia, Sympathetic (PMID 6122334)
